YME1L1 (Homo sapiens): relations recorded in Comparative Toxicogenomics Database
Pathway Commons computed the links between genes from records about chemicals. Many just mean that two genes share a chemical or a treatment in the cited papers.

YME1L1 changes the state of TIMM17A [PMID 24315374]; TIMM23 [PMID 24315374].
YME1L1 is affected by Copper [PMID 20971185]; Lactic Acid [PMID 30851411]; N(alpha)-methyl-L-tryptophan [PMID 31054353]; Resveratrol [PMID 23557933]; aflatoxin B1 [PMID 27153756]; aristolochic acid A [PMID 33212167]; benzo[a]pyrene diol epoxide I [PMID 26238291]; bisphenol A [PMID 30903817, 37567409]; copper(II) sulfate [PMID 19549813]; cyclosporin A [PMID 20106945, 25562108]; dicrotophos [PMID 28302478]; formaldehyde [PMID 20655997]; hydrogen peroxide [PMID 20044591]; ivermectin [PMID 32959892]; paracetamol [PMID 25704631, 33387578]; picoxystrobin [PMID 33512557]; temozolomide [PMID 31758290]; tunicamycin [PMID 22378314]; valproic acid [PMID 23179753, 24383497, 25192806, 25979313, 27188386].